Type: synthetic organic, approved drug

Targets:
1. κ receptor [OPRK1] (antagonist; pKi 9.1-10.2; human; PMID 9686407, 9262330)
2. μ receptor [OPRM1] (agonist, partial agonist; pKi 8.8; human; PMID 9686407)

Ligand: buprenorphine